D-alanine biosynthesis in Leptospira interrogans serogroup Icterohaemorrhagiae serovar Lai (strain 56601)

Class: Amino-acid biosynthesis

Sub-pathway: D-alanine from L-alanine
Step 1 of 1: Alanine racemase, gene alr (LB_317), UniProt Q8EX97, EC 5.1.1.1
  L-alanine = D-alanine [RHEA:20249]
  Cofactors: pyridoxal 5'-phosphate
  Evidence for the pathway: by sequence model
